Pathway figure: Nrf2/Keap1 signaling pathway
Paper: Regulation of Nrf2/Keap1 signaling pathway in cancer drug resistance by galectin-1: cellular and molecular implications. İlhan Yaylim, et al. Cancer Drug Resist. 2024;7(NA). PMC10905161, F2
Possible Homo sapiens genes, matched automatically to the figure's text: RBX1, CUL3, KEAP1, BACH1, HMOX1, NQO1, GCLM, GCLC, PPAT, MTHFD2, IDH1, PGD, FAS, CD36, MARCO, ULK1, CALCOCO2

Caption: Nrf2/Keap1 signaling pathway. (A) homeostatic/constitutive conditions; (B) oxidative stress conditions (Figures adapted from[73-84]). Nrf2: Erythroid-2-related factor 2; Keap1: Kelch-like ECH-associated protein 1
